Relations of Homo sapiens KCNAB3 in Comparative Toxicogenomics Database, through Pathway Commons

KCNAB3 is affected by N(alpha)-methyl-L-tryptophan [PMID 31054353]; acrylamide [PMID 32763439]; aristolochic acid A [PMID 33212167]; benzo[a]pyrene [PMID 22316170, 27901495]; ethylparaben [PMID 37690743]; hydroquinone O-beta-D-glucopyranoside [PMID 17103032]; kojic acid [PMID 16595896]; sunitinib [PMID 31533062]; triclosan [PMID 30510588].